EC 3.1.1.49: sinapine esterase

Class: Hydrolases (EC 3.-.-.-) > Acting on ester bonds (EC 3.1.-.-) > Carboxylic ester hydrolases (EC 3.1.1.-)
Reaction catalysed:
- O-sinapoylcholine + H2O = (E)-sinapate + choline + H(+)
Rhea reactions: O-sinapoylcholine + H2O = (E)-sinapate + choline + H(+) (RHEA:10016)

Swiss-Prot proteins (1 in 1 organisms):
- Brassica napus (Rape): Q3ZFI4
